Caption: Dynamic regulation of macrophage autophagy in response to Leishmania. Shown is a model illustrating Leishmania involving PI3K/Akt/mTOR-signaling pathway and IMPase of phosphoinositol-signaling pathway to regulate host autophagy in infected macrophages. Continuous Leishmania-mediated activation of macrophage Akt sustains mTOR activity. This in turn suppresses autophagy at early and late stages of infection. At later stages of infection, Leishmania engages IMPase to induce host autophagy, which is independent of mTOR activity, to promote their survival. Potential mechanism for Leishmania-mediated host autophagy program involving Leishmania secretory factors is shown.
Paper: Countervailing, time-dependent effects on host autophagy promote intracellular survival of Leishmania. Sneha A. Thomas, et al. J Biol Chem. 2018 Feb 16;293(7):2617-2630. PMC5818176, F10
Pathway figure: Dynamic regulation of macrophage autophagy in response to Leishmania
